Organism: Homo sapiens

Complexes listed under this subunit:
1. [this subunit] x4 [PDB; PDB:7ekn]

Subunit: Q5JT35